Pathway figure: Model depicts the role of the IDO1-MDM2-p53 pathway in DLBCL growth
Paper: IDO1 plays a tumor-promoting role via MDM2-mediated suppression of the p53 pathway in diffuse large B-cell lymphoma. Chengtao Sun, et al. Cell Death Dis. 2022 Jun;13(6):572. PMC9237101, F7
Candidate Homo sapiens genes, from OCR of the figure and alias matching: IDO1, MDM2, BAX

Caption: MDM2 and p53 act downstream of IDO1 to regulate tumor cell growth. This illustrates that IDO1 inhibition could activate the p53 pathway and induce cell cycle arrest and apoptosis by downregulating MDM2 expression in DLBCL cells.
